Hydrogen sulfide biosynthesis in Shewanella sp. (strain W3-18-1)

Class: Sulfur metabolism

Sub-pathway: sulfite from sulfate
Step 1 of 3: Sulfate adenylyltransferase subunit 2, gene cysD (Sputw3181_0902), UniProt A1RGF7, EC 2.7.7.4
  sulfate + ATP + H(+) = adenosine 5'-phosphosulfate + diphosphate [RHEA:18133]
  Evidence for the pathway: by sequence model
Step 2 of 3: Adenylyl-sulfate kinase, gene cysC (Sputw3181_0905), UniProt A1RGG0, EC 2.7.1.25
  adenosine 5'-phosphosulfate + ATP = 3'-phosphoadenylyl sulfate + ADP + H(+) [RHEA:24152]
  Evidence for the pathway: by sequence model

Sub-pathway: hydrogen sulfide from sulfite (NADPH route)
Step 1 of 1: Sulfite reductase [NADPH] hemoprotein beta-component, gene cysI (Sputw3181_0882), UniProt A1RGD7, EC 1.8.1.2
  hydrogen sulfide + 3 NADP(+) + 3 H2O = sulfite + 3 NADPH + 4 H(+) [RHEA:13801]
  Cofactors: siroheme, [4Fe-4S] cluster
  Function: Component of the sulfite reductase complex that catalyzes the 6-electron reduction of sulfite to sulfide. This is one of several activities required for the biosynthesis of L-cysteine from sulfate.
  Evidence for the pathway: by sequence model
